Organism: Homo sapiens
Source: CORUM
Cell line: in vitro
Purification: surface plasmon resonance
Reference: PMID 15131125

Subunits (2):
- ELANE (elastase, neutrophil expressed): Neutrophil elastase
- SERPINE1 (serpin family E member 1): Plasminogen activator inhibitor 1

Complex: ELANE-SERPINE1 complex
Neutrophil elastase (ELANE) is an abundant intracellular neutrophil proteinase that has an important role in destroying ingested particles. SERPINE1 (PAI-1) efficiently inhibits surface-sequestered proteinases, and it efficiently mediates rapid cellular clearance of SERPINE1-proteinase complexes.
Synonyms: ELANE-PAI1 complex
Functions: peptidase inhibitor complex
